Organism: Streptococcus thermophilus (strain ATCC BAA-250 / LMG 18311)

Member: D-alanine--D-alanine ligase, gene ddl (stu1583), UniProt Q5M355, EC 6.3.2.4
  2 D-alanine + ATP = D-alanyl-D-alanine + ADP + phosphate + H(+) [RHEA:11224]
  Cofactors: Mg(2+), Mn(2+)
  Location: Cytoplasm
  Evidence for the pathway: by sequence model
Member: Phospho-N-acetylmuramoyl-pentapeptide-transferase, gene mraY (stu1700), UniProt Q5M2U9, EC 2.7.8.13
  UDP-N-acetyl-alpha-D-muramoyl-L-alanyl-gamma-D-glutamyl-L-lysyl-D-alanyl-D-alanine + di-trans,octa-cis-undecaprenyl phosphate = Mur2Ac(oyl-L-Ala-gamma-D-Glu-L-Lys-D-Ala-D-Ala)-di-trans,octa-cis-undecaprenyl diphosphate + UMP [RHEA:21920]
  Cofactors: Mg(2+)
  Location: Cell membrane; Multi-pass membrane protein
  Evidence for the pathway: by sequence model
Member: UDP-N-acetylglucosamine 1-carboxyvinyltransferase 1, gene murA1 (stu1167), UniProt Q5M439, EC 2.5.1.7
  phosphoenolpyruvate + UDP-N-acetyl-alpha-D-glucosamine = UDP-N-acetyl-3-O-(1-carboxyvinyl)-alpha-D-glucosamine + phosphate [RHEA:18681]
  Location: Cytoplasm
  Function: Cell wall formation. Adds enolpyruvyl to UDP-N-acetylglucosamine.
  Evidence for the pathway: by sequence model
Member: UDP-N-acetylglucosamine 1-carboxyvinyltransferase 2, gene murA2 (stu1560), UniProt Q5M376, EC 2.5.1.7
  phosphoenolpyruvate + UDP-N-acetyl-alpha-D-glucosamine = UDP-N-acetyl-3-O-(1-carboxyvinyl)-alpha-D-glucosamine + phosphate [RHEA:18681]
  Location: Cytoplasm
  Function: Cell wall formation. Adds enolpyruvyl to UDP-N-acetylglucosamine.
  Evidence for the pathway: by sequence model
Member: UDP-N-acetylenolpyruvoylglucosamine reductase, gene murB (stu1539), UniProt Q5M396, EC 1.3.1.98
  UDP-N-acetyl-alpha-D-muramate + NADP(+) = UDP-N-acetyl-3-O-(1-carboxyvinyl)-alpha-D-glucosamine + NADPH + H(+) [RHEA:12248]
  Cofactors: FAD
  Location: Cytoplasm
  Evidence for the pathway: by sequence model
Member: UDP-N-acetylmuramate--L-alanine ligase, gene murC (stu0239), UniProt Q5M641, EC 6.3.2.8
  UDP-N-acetyl-alpha-D-muramate + L-alanine + ATP = UDP-N-acetyl-alpha-D-muramoyl-L-alanine + ADP + phosphate + H(+) [RHEA:23372]
  Location: Cytoplasm
  Function: Cell wall formation.
  Evidence for the pathway: by sequence model
Member: UDP-N-acetylmuramoylalanine--D-glutamate ligase, gene murD (stu0731), UniProt Q5M4Y2, EC 6.3.2.9
  UDP-N-acetyl-alpha-D-muramoyl-L-alanine + D-glutamate + ATP = UDP-N-acetyl-alpha-D-muramoyl-L-alanyl-D-glutamate + ADP + phosphate + H(+) [RHEA:16429]
  Location: Cytoplasm
  Evidence for the pathway: by sequence model
Member: UDP-N-acetylmuramoyl-L-alanyl-D-glutamate--L-lysine ligase, gene murE (stu0349), UniProt Q5M5V0, EC 6.3.2.7
  UDP-N-acetyl-alpha-D-muramoyl-L-alanyl-D-glutamate + L-lysine + ATP = UDP-N-acetyl-alpha-D-muramoyl-L-alanyl-gamma-D-glutamyl-L-lysine + ADP + phosphate + H(+) [RHEA:17969]
  Location: Cytoplasm
  Evidence for the pathway: by sequence model
Member: UDP-N-acetylglucosamine--N-acetylmuramyl-(pentapeptide) pyrophosphoryl-undecaprenol N-acetylglucosamine transferase, gene murG (stu0732), UniProt Q5M4Y1, EC 2.4.1.227
  Mur2Ac(oyl-L-Ala-gamma-D-Glu-L-Lys-D-Ala-D-Ala)-di-trans,octa-cis-undecaprenyl diphosphate + UDP-N-acetyl-alpha-D-glucosamine = beta-D-GlcNAc-(1->4)-Mur2Ac(oyl-L-Ala-gamma-D-Glu-L-Lys-D-Ala-D-Ala)-di-trans,octa-cis-undecaprenyl diphosphate + UDP + H(+) [RHEA:23192]
  Location: Cell membrane; Peripheral membrane protein; Cytoplasmic side
  Function: Cell wall formation. Catalyzes the transfer of a GlcNAc subunit on undecaprenyl-pyrophosphoryl-MurNAc-pentapeptide (lipid intermediate I) to form undecaprenyl-pyrophosphoryl-MurNAc-(pentapeptide)GlcNAc (lipid intermediate II).
  Evidence for the pathway: by sequence model
Member: Glutamate racemase, gene murI (stu0255), UniProt Q5M627, EC 5.1.1.3
  L-glutamate = D-glutamate [RHEA:12813]
  Function: Provides the (R)-glutamate required for cell wall biosynthesis.
  Evidence for the pathway: by sequence model

Pathway: peptidoglycan biosynthesis (cell wall biogenesis) in Streptococcus thermophilus (strain ATCC BAA-250 / LMG 18311).
